A drug

Properties:
Source: Schisandra chinensis
Component: Schizandrin, Deoxyschizandrin, L-Arginine, alpha-Ylangene, Sesquicarene, Besigomsin, Gomisin B, Gomisin C, Gomisin D, Gomisin E, Gomisin F, Gomisin G, Gomisin H, Citrate, Malic acid, Citral, alpha-Chamigrene, beta-Chamigrene, Chamigrenal, Fumarate, Schizandrel A, B

Efficacy:
Analgesic, Anti-ulcerative

This drug is Schisandra fruit (JP19).
KEGG drug D06724

Classification:
Therapeutic category of drugs in Japan > 5  Crude drugs and Chinese medicine formulations > 51  Crude drugs > 510  Crude drugs > 5100  Crude drugs
Classification of Japanese OTC drugs > Nourishing tonics and health supplements > 46 Crude drugs
Risk category of Japanese OTC drugs > Third-class OTC drugs > Crude drugs > Schisandra fruit
Traditional Chinese Medicine in Japan > Crude drugs > Drugs for dampness > Cough suppressants and expectorants
Crude drugs > Other flowering plants > Schisandraceae (schisandra family)
Drugs listed in the Japanese Pharmacopoeia > Crude drugs

Comment:
Schisandraceae (schisandra family) Schisandra fruit
Major component: Schizandrin
Therapeutic category: 5100
Product: D06724<JP>

Cross-references:
PubChem: 47208375
